Selenocysteinyl-tRNA(Sec) biosynthesis in Streptomyces avermitilis (strain ATCC 31267 / DSM 46492 / JCM 5070 / NBRC 14893 / NCIMB 12804 / NRRL 8165 / MA-4680)

Class: Aminoacyl-tRNA biosynthesis

Sub-pathway: L-seryl-tRNA(Sec) from L-serine and tRNA(Sec)
Step 1 of 1: Serine--tRNA ligase 1, gene serS1 (SAV_4244), UniProt Q82FK8, EC 6.1.1.11
  tRNA(Ser) + L-serine + ATP = L-seryl-tRNA(Ser) + AMP + diphosphate + H(+) [RHEA:12292]
  tRNA(Sec) + L-serine + ATP = L-seryl-tRNA(Sec) + AMP + diphosphate + H(+) [RHEA:42580]
  Location: Cytoplasm
  Evidence for the pathway: by sequence model
Step 1 of 1: Serine--tRNA ligase 2, gene serS2 (SAV_2294), UniProt Q82KS8, EC 6.1.1.11
  tRNA(Ser) + L-serine + ATP = L-seryl-tRNA(Ser) + AMP + diphosphate + H(+) [RHEA:12292]
  tRNA(Sec) + L-serine + ATP = L-seryl-tRNA(Sec) + AMP + diphosphate + H(+) [RHEA:42580]
  Location: Cytoplasm
  Evidence for the pathway: by sequence model
